MNXR137698: Tetrathionate Reductase

Reaction: 2 thiosulfate (MNXM1094289) [side 1] + methylmenaquinone 7 (MNXM1755) [side 2] = tetrathionate (MNXM1781) [side 1] + methymenaquinol 7 (MNXM1843) [side 2]
Not balanced or not checked. Transport between compartments.
Compounds:
- thiosulfate (MNXM1094289; chebi:33542), HO3S2, charge -1, SMILES [H]SS(=O)(=O)[O-]
- methylmenaquinone 7 (MNXM1755; seedM:cpd17027)
- tetrathionate (MNXM1781; chebi:15226), O6S4, charge -2, SMILES O=S(=O)([O-])SSS(=O)(=O)[O-]
- methymenaquinol 7 (MNXM1843; seedM:cpd17026)

The same reaction in each source database:
- ModelSEED rxn13752 (Tetrathionate Reductase; TTTNTR4): Tetrathionate [inside] + methymenaquinol 7 [outside] = 2 H2S2O3 [inside] + methylmenaquinone 7 [outside]
